Cloprostenol
KEGG drug group DG02874

Members
  D07730  Cloprostenol (INN)
  D02727  Cloprostenol sodium (USP)
